EC 1.18.1.2: ferredoxin-NADP+ reductase (BRENDA) (part 1 of 18)
Reaction: 2 reduced ferredoxin + NADP+ + H+ = 2 oxidized ferredoxin + NADPH
Class: Oxidoreductases > Acting on iron-sulfur proteins as donors > With NAD+ or NADP+ as acceptor
Synonyms: More, adrenodoxin reductase, ferredoxin:NADP+ oxidoreductase, reductase, ferredoxin-nicotinamide adenine dinucleotide phosphate, ferredoxin-NADP reductase, TPNH-ferredoxin reductase, ferredoxin-NADP oxidoreductase, NADP:ferredoxin oxidoreductase, ferredoxin-TPN reductase, reduced nicotinamide adenine dinucleotide phosphate-adrenodoxin reductase, ferredoxin-NADP-oxidoreductase, NADPH:ferredoxin oxidoreductase, ferredoxin-nicotinamide-adenine dinucleotide phosphate (oxidized) reductase, EC 1.6.7.1, EC 1.6.99.4, ferric reductase, DA1, Ferredoxin-NADP(+) reductase, Flavodoxin reductase, FLDR, FLXR, FNR, NFR, ferredoxin-NADP+ oxidoreductase, Fd-NADP+ reductase, ferredoxin-NAD(P)H reductase, ferredoxin-NADP+ reductase, ferredoxin (flavodoxin)-NAD(P)H reductase, ferredoxin (flavodoxin):NADP+ oxidoreductase, FprA, ferredoxin-NADP(H) reductase, FPR, ferredoxin-nicotinamide adenine dinucleotide phosphate reductase, YumC, ferredoxin: NADP(+) oxidoreductase, NADPH ferredoxin reductase, ferredoxin (flavodoxin)-NADP(H) reductase, ferredoxin-NADP+-reductase, ferredoxin-NADP-reductase, ferredoxin (flavodoxin)-(reduced) nicotinamide adenine dinucleotide phosphate reductase, FNR-B, ferredoxin:NADP(+) oxidoreductase, FNR-A, ferredoxin-NADP+-oxidoreductase, LFNR2, LFNR1, ferredoxin NADP+ reductase, NADPH-dependent ferredoxin reductase, ferredoxin NADP reductase, ferredoxin nicotinamide adenine dinucleotide phosphate reductase, FprB, PfFNR, AnFNR, FNR1, FNR2, Fprs, TgFNR, ferredoxin NADP+ oxidoreductase, photosynthetic ferredoxin NADP+ oxidoreductase, photosynthetic FNR, pFNR, cytochrome b6f -associated ferredoxin:NADP+ oxidoreductase, ferredoxin:NADPH oxidoreductase, ferredoxin:NADP+ reductase, mitochondrial-type ferredoxin:NADP+ reductase, mtFNR, ferredoxin-NADP(H) oxidoreductase, FNRS, ST2133, FNRII, PETH, ABO_0145, PP4_41290, NfnAB, RcFPR, NADH-dependent reduced ferredoxin:NADP oxidoreductase, BsFNR, ferredoxin: NADP+ oxidoreductase, ferredoxin-NAD(P)+ oxidoreductase, ferredoxin:NADP oxidoreductase, ferredoxin-NAD(P)+ reductase, FNRL, ferredoxin:NADP(H) oxidoreductase 2, RFNR2, ferredoxin:NADP(H) oxidoreductase, plastidic-type ferredoxin-NADP+ reductase, ferredoxin NADP(H) oxidoreductase, ferredoxin NADP oxidoreductase, NfnIII
MetaCyc pathways: 5,6-dimethylbenzimidazole biosynthesis I (aerobic); NADPH to cytochrome c oxidase via plastocyanin; bacterial bioluminescence; photosynthesis light reactions; two-component alkanesulfonate monooxygenase
BRENDA pathways: flavin biosynthesis; oxidative phosphorylation; vitamin B12 metabolism
KEGG pathways: Riboflavin metabolism

Protein:
- Spinacia oleracea, Ovis aries, Trichormus variabilis, Desulfobacter postgatei, Anabaena sp., Spirulina sp., Bumilleriopsis filiformis, Spinacia oleracea Atlanta, Euglena gracilis, Sus scrofa, Rattus norvegicus, Paenibacillus polymyxa, Desmonostoc muscorum, Pisum sativum, Azotobacter vinelandii, Rhodobacter capsulatus, Chlamydomonas reinhardtii, Cyanophora paradoxa, Escherichia coli, Capsicum annuum, Cyanobacteria, Zea mays, Equisetum arvense, Leptospira interrogans, Anabaena sp. PCC7119, Toxoplasma gondii, Mycobacterium tuberculosis, Plasmodium falciparum, Chlorobaculum tepidum, Chlorobaculum tepidum CT1512, Pseudomonas aeruginosa, Pseudomonas putida, Pseudomonas putida KT 2240, Helianthus annuus, Hydrogenobacter thermophilus, Hydrogenobacter thermophilus TK-6 / IAM 12695, Bacillus subtilis, Synechocystis sp., Triticum aestivum, Nicotiana tabacum, Thermotoga maritima, Arabidopsis thaliana, Agarophyton chilense, Synechocystis sp. PCC 6803, Xanthomonas citri pv. citri, Chlamydomonas reinhardtii CC124, Bacillus subtilis 168, Brucella ovis, Brucella ovis ATCC 25840 [Shin 1963, Yamazaki 1990, Aliverti 1990, Scherer 1988, Möller-Zinkhan 1988, Armstrong 1986, Serrano 1986a, Matthijs 1986, Hosler 1985, Yao 1984, Carrillo 1981, Sherriff 1980, Zanetti 1980a, Bookjans 1979a, Bookjans 1978, Shahak 1981, Böhme 1977, Levy 1988, Zanetti 1988, Spano 1987, Gnanaiah 1986, Apley 1985, Batie 1984a, Wada 1983, Carrillo 1983]
- further papers [Serrano 1982, Zanetti 1981, Suss 1979, Pedersen 1978, Shin 1971, Yoch 1973, Batie 1981, Sherriff 1981, Böhme H. 1978, Zanetti 1984, Przysiecki 1985, Fisher 1985, Melamed-Harel 1985, Walker 1990, Clark 1984, Gadda 1990, Batie 1984b, Pueyo 1989, Berzborn 1990, Batie 1986, Shin 1990, Shin M. 1973, Martinez-Julvez 1998, Bowsher 1993, Hurley 1997]
- further papers [Serra 1993, Mayoral 2000, Sridhar Prasad 1998, Bruns C.M.; Karplus P.A. 1995, Aliverti 1995, Perez-Dorado 2004, Nogues 2004, Ceccarelli 2004, Faro 2002, Carrillo 2003, Jarrett 2002, Teshima 2003, Grzyb 2004, Hermoso 2002, Medina 2004, Karplus 2004, Grzyb 2003, Bojko 2003, Decottignies 2003, Nascimento 2006, Anusevicius 2005, Maeda 2005, Nogues 2005, Catalano-Dupuy 2006, Pandini 2006]
- further papers [Shukla 2005, Thomsen-Ziegler 2004, Kimata-Ariga 2007, Lee 2007a, Bhatt 2005, Mayoral 2005, Muraki 2008, Wang 2007, Wang 2008, Lee 2007b, Talts 2007, Grzyb 2008, Ikeda 2009, Singh 2009, Singh 2008, Komori 2010a, Kimata-Ariga 2010, Peregrina 2010, Dumit 2010, Liu 2010, Grzyb 2011, Alte 2010, Benz 2010, Bowsher 2011, Lee 2011]
- further papers [Demmer 2015, Szczepaniak 2013, Lintala 2014, Kinoshita 2017, Kinoshita 2015, Vorphal 2017, Quaranta 2016, Omairi-Nasser 2014, Martinez-Julvez 2018, Mosebach 2017, Seo 2018, Hachiya 2016, Lehtimaeki 2014, Kozuleva 2016, Seo 2014, Boonma 2017, Perez-Amigot 2019]
- 2 forms: FNRS I and FNRS II; Arthrospira platensis [Masaki 1979]
- 2 forms: P-1, P-2; Spinacia oleracea [Fredricks 1976]
- 2 tissue-specific isozymes in leaf and root; Spinacia oleracea [Aliverti 2004]
- 5 molecular forms: a, b, c, d, e; Spinacia oleracea [Gozzer 1977]
- 6 different forms differ in specific activities in various assay systems and affinity for NADPH, interconvertible at 4°C; Spinacia oleracea [Ellefson 1979]
- PCC 7119; Anabaena sp. [Goni 2008]
- PCC6803, gene petH; Synechocystis sp. [Cassan 2005]
- PCC7119; Anabaena sp., Anabaena sp. PCC7119 [Ceccarelli 2004]
- Wistar, male, H18H; Rattus norvegicus [Sagara Y.; Watanabe 1999]
- bean; Phaseolus vulgaris [Hirasawa 1990]
- chick; Gallus gallus [Yoon 1980]
- corn root; Zea mays [Aliverti 2001]
- cultivar Bronowski; Brassica napus [Tewari 2014]

References:
[Shin 1963] Shin, M.; Tagawa, K.; Arnon, D.I. Crystallization of ferredoxin-TPN reductase and its role in the photosynthetic apparatus of chloroplasts (1963), J. Biochem., 338, 84-96.
[Masaki 1979] Masaki, R.; Wada, K.; Matsubara, H. Isolation and characterization of two ferredoxin-NADP+ reductases from Spirulina platensis (1979), J. Biochem., 86, 951-962.
[Yamazaki 1990] Yamazaki, M.; Ichikawa, Y. Crystallization and comparative characterization of reduced nicotinamide adenine dinucleotide phosphate-ferredoxin reductase from sheep adrenocortical mitochondria (1990), Comp. Biochem. Physiol. B, 96, 93-100.
[Aliverti 1990] Aliverti, A.; Jansen, T.; Zanetti, G.; Ronchi, S.; Herrmann, R.G.; Curti, B. Expression in Escherichia coli of ferredoxin:NADP+ reductase from spinach. Bacterial synthesis of the holoflavoprotein and of an active enzyme form lacking the first 28 amino acid residues of the sequence (1990), Eur. J. Biochem., 191, 551-555.
[Scherer 1988] Scherer, S.; Alpes, I.; Sadowski, H.; B๖ger, P. Ferredoxin-NADP+ oxidoreductase is the respiratory NADPH dehydrogenase of the cyanobacterium Anabaena variabilis (1988), Arch. Biochem. Biophys., 267, 228-235.
[Möller-Zinkhan 1988] Möller-Zinkhan, D.; Thauer, R.K. Membrane-bound NADPH dehydrogenase- and ferredoxin:NADP oxidoreductase activity involved in electron transport during acetate oxidation to CO2 in Desulfobacter postgatei (1988), Arch. Microbiol., 150, 145-154.
[Armstrong 1986] Armstrong, F.A.; Corbett, S.G. Inhibition of ferredoxin: NADP+ reductase activity by the hexacyanochromate (III) ion (1986), Biochem. Biophys. Res. Commun., 141, 578-583.
[Serrano 1986a] Serrano, A.; Soncini, F.C.; Vallejos, R.H. Localization and quantitative determination of ferredoxin-NADP+ oxidoreductase, a thylakoid-bound enzyme in the cyanoacterium Anabaena sp. strain 7119 (1986), Plant Physiol., 82, 499-502.
[Matthijs 1986] Matthijs, H.C.P.; Coughlan, S.J.; Hind, G. Removal of ferredoxin:NADP+ oxidoreductase from thylakoid membranes, rebinding to depleted membranes, and identification of the binding site (1986), J. Biol. Chem., 261, 12154-12158.
[Hosler 1985] Hosler, J.P.; Yocum, C.F. Heparin inhibition of ferredoxin-NADP reductase in chloroplast thylakoid membranes (1985), Arch. Biochem. Biophys., 236, 473-478.
[Yao 1984] Yao, Y.; Tamura, T.; Wada, K.; Matsubara, H.; Kodo, K. Spirulina ferredoxin-NADP+ reductase. The complete amino acid sequence (1984), J. Biochem., 95, 1513-1516.
[Carrillo 1981] Carrillo, N.; Lucero, H.A.; Vallejos, R.H. Light modulation of chloroplast membrane-bound ferredoxin-NADP+ oxidoreductase (1981), J. Biol. Chem., 256, 1058-1059.
[Sherriff 1980] Sherriff, S.; Teller, D.C.; Herriott, J.R. Ferredoxin-NADP+ oxidoreductase is active as a monomer with molecular weight 33000-36000 (1980), Arch. Biochem. Biophys., 205, 499-502.
[Zanetti 1980a] Zanetti, G.; Arosio, P. Solubilization from spinach thylakoids of a higher molecular weight form of ferredoxin-NADP+ reductase (1980), FEBS Lett., 111, 373-376.
[Bookjans 1979a] Bookjans, G.; B๖ger, P. Algal ferredoxin-NADP+ reductase with different molecular weight forms (1979), Z. Naturforsch. C, 34, 637-640.
[Ellefson 1979] Ellefson, W.L.; Krogmann, D.W. Studies of the multiple forms of ferredoxin-NADP oxidoreductase from spinach (1979), Arch. Biochem. Biophys., 194, 593-599.
[Bookjans 1978] Bookjans, G.; San Pietro, A.; B๖ger, P. Resolution and reconstitution of spinach ferredoxin-NADP+ reductase (1978), Biochem. Biophys. Res. Commun., 80, 759-765.
[Gozzer 1977] Gozzer, C.; Zanetti, G.; Galliano, M.; Sacchi, G.A.; Minchiotti, L.; Curti, B. Molecular heterogeneity of ferredoxin-NADP+ reductase from spinach leaves (1977), Biochim. Biophys. Acta, 485, 278-290.
[Shahak 1981] Shahak, Y.; Crowther, D.; Hind, G. The involvement of ferredoxin-NADP+ reductase in cyclic electron transport in chloroplasts (1981), Biochim. Biophys. Acta, 636, 234-243.
[Böhme 1977] Böhme, H. On the role of ferredoxin and ferredoxin-NADP+ reductase in cyclic electron transport of spinach chloroplasts (1977), Eur. J. Biochem., 72, 283-289.
[Fredricks 1976] Fredricks, W.W.; Gehl, J.M. Multiple forms of ferredoxin-nicotinamide adenine dinucleotide phosphate reductase from spinach (1976), Arch. Biochem. Biophys., 174, 666-674.
[Hirasawa 1990] Hirasawa, M.; Chang, K.T.; Knaff, D.B. Characterization of a ferredoxin:NADP+ oxidoreductase from a nonphotosynthetic plant tissue (1990), Arch. Biochem. Biophys., 276, 251-258.
[Levy 1988] Levy, L.M.; Bets, G.F. Interaction of NADPH and triazine dyes with ferredoxin-NADP+ oxidoreductase (1988), Biochim. Biophys. Acta, 955, 236-242.
[Zanetti 1988] Zanetti, G.; Morelli, D.; Ronchi, S.; Negri, A.; Aliverti, A.; Curti, B. Structural studies on the interaction between ferredoxin and ferredoxin-NADP+ reductase (1988), Biochemistry, 27, 3753-3759.
[Spano 1987] Spano, A.J.; Schiff, J.A. Purification, properties, and cellular localization of Euglena ferredoxin-NADP reductase (1987), Biochim. Biophys. Acta, 894, 484-498.
[Gnanaiah 1986] Gnanaiah, W.; Omdahl, J.L. Isolation and characterization of pig kidney mitochondrial ferredoxin:NADP+ oxidoreductase (1986), J. Biol. Chem., 261, 12649-12654.
[Apley 1985] Apley, E.C.; Wagner, R.; Engelbrecht, S. Rapid procedure for the preparation of ferredoxin-NADP+ oxidoreductase in molecularly pure form at 36 kDa (1985), Anal. Biochem., 150, 145-154.
[Batie 1984a] Batie, C.J.; Kamin, H. Electron transfer by ferredoxin:NADP+ reductase. Rapid-reaction evidence for participation of a ternary complex (1984), J. Biol. Chem., 259, 11976-11985.
[Wada 1983] Wada, K.; Tamura, T.; Matsubara, H.; Kodo, K. Spirulina ferredoxin-NADP+ reductase. Further characterization with an improved preparation (1983), J. Biochem., 94, 387-393.
[Carrillo 1983] Carrillo, N.; Vallejos, R.H. Interaction of ferredoxin-NADP+ oxidoreductase with triazine dyes. A rapid purification method by affinity chromatography (1983), Biochim. Biophys. Acta, 742, 285-294.
[Serrano 1982] Serrano, A.; Rivas, J. Purification of ferredoxin-NADP+ oxidoreductase from cyanobacteria by affinity chromatography on 2,5-ADP-sepharose 4B (1982), Anal. Biochem., 126, 109-115.
[Zanetti 1981] Zanetti, G. The reduction of iodonitrotetrazolium chloride by ferredoxin-NADP+ reductase: a new tool for the characterization of the spinach chloroplast flavoprotein (1981), Plant Sci. Lett., 23, 55-61.
[Suss 1979] Suss, K.H. Isolation and partial characterization of membrane-bound ferredoxin-NADP+-reductase from chloroplasts (1979), FEBS Lett., 101, 305-310.
[Pedersen 1978] Pedersen, J.I.; Godager, H.K. Purification of NADPH-ferredoxin reductase from rat liver mitochondria (1978), Biochim. Biophys. Acta, 525, 28-36.
[Shin 1971] Shin, M. Ferredoxin-NADP reductase from spinach (1971), Methods Enzymol., 23, 440-447.
[Yoch 1973] Yoch, D.C. Purification and characterization of ferredoxin-nicotinamide adenine dinucleotide phosphate reductase from a nitrogen-fixing bacterium (1973), J. Bacteriol., 116, 384-391.
[Batie 1981] Batie, C.J.; Kamin, H. The relation of pH and oxidation-reduction potential to the association state of the ferredoxin-ferredoxin:NADP+ reductase complex (1981), J. Biol. Chem., 256, 7756-7763.
[Sherriff 1981] Sherriff, S.; Heriott, J.R. Structure of ferrdoxin-NADP+ oxidoreductase and the location of the NADP binding site (1981), J. Mol. Biol., 145, 441-451.
[Böhme H. 1978] Böhme H. Quantitative determination of ferredoxin, ferredoxin-NADP+ reductase and plastocyanin in spinach chloroplasts (1978), Eur. J. Biochem., 83, 137-141.
[Zanetti 1984] Zanetti, G.; Aliverti, A.; Curti, B. A cross-linked complex eetween ferredoxin and ferredoxin-NADP+ reductase (1984), J. Biol. Chem., 259, 6153-6157.
[Przysiecki 1985] Przysiecki, C.T.; Bhattacharyya, A.K.; Tollin, G.; Cusanovich, M.A. Kinetics of reduction of clostridium pasteurianum rubredoxin by laser photoreduced spinach ferredoxin:NADP+ reductase and free flavins (1985), J. Biol. Chem., 260, 1452-1458.
[Fisher 1985] Fisher, J.; Abdella, B.R.J.; McLane, K.E. Anthracycline antibiotic reduction by spinach ferredoxin-NADP+ reductase and ferredoxin (1985), Biochemistry, 24, 3562-3571.
[Melamed-Harel 1985] Melamed-Harel, H.; Tel-Or, E.; San Pietro, A. Effect of ferredoxin on the diaphorase activity of cyanobacterial ferredoxin-NADP reductase (1985), Plant Physiol., 77, 229-231.
[Walker 1990] Walker, M.C.; Pueyo, J.J.; Gomez-Moreno, C.; Tollin, G Comparison of the kinetics of reduction and intramolecular electron transfer in electrostatic and covalent complexes of ferredoxin-NADP+ reductase and flavodoxin from Anabaena PCC 7119 (1990), Arch. Biochem. Biophys., 281, 76-83.
[Clark 1984] Clark, R.D.; Hawkesford M.J.; Coughlan, J.B.; Hind, G. Association of ferredoxin-NADP+ oxidoreductase with the chloroplast cytochrome b-f complex (1984), FEBS Lett., 174, 137-142.
[Gadda 1990] Gadda, G.; Aliverti, A.; Ronchi, S.; Zanetti, G. Structure-function relationship in spinach ferredoxin-NADP+ reductase as studied by limited proteolysis (1990), J. Biol. Chem., 265, 11955-11959.
[Batie 1984b] Batie, C.J.; Kamin, H. Ferredoxin-NADP+ reductase (1984), J. Biol. Chem., 259, 8832-8839.
[Pueyo 1989] Pueyo, J.J.; Sancho, J.; Edmondson, D.E.; Gomez-Moreno, C. Preparation and properties of a cross-linked complex between ferredoxin-NADP+ reductase and flavodoxin (1989), Eur. J. Biochem., 183, 539-544.
[Berzborn 1990] Berzborn, R.J.; Klein-Hitpaฏ, L.; Otto, J.; Schunemann, S.; Oworah-Nkruma, R.; Meyer, H.E. The "additional" CF0II of the photosysthetic ATP-synthase and the thylakoid polypeptide, binding ferredoxin-NADP+ reductase: are they different? (1990), Z. Naturforsch. C, 45, 772-784.
[Batie 1986] Batie, C.J.; Kamin, H. Association of ferredoxin-NADP+ reductase with NADP(H) specificity and oxidation-reduction properties (1986), J. Biol. Chem., 261, 11214-11223.
[Yoon 1980] Yoon, P.S.; DeLuca, H.F. Purification and properties of vitamin D hydroxylases (1980), Methods Enzymol., 67, 430-440.
[Shin 1990] Shin, M.; Tsujita, M.; Tomizawa, H.; Sakihama, N.; Kamei, K.; Oshino R. Proteolytic degradation of ferredoxin-NADP+ reductase during purification from spinach (1990), Arch. Biochem. Biophys., 279, 97-103.
[Shin M. 1973] Shin M. Complex formation by ferredoxin-NADP+ reductase with ferredoxin or NADP+ (1973), Biochim. Biophys. Acta, 292, 13-19.
[Aliverti 2001] Aliverti, A.; Faber, R.; Finnerty, C.M.; Ferioli, C.; Pandini, V.; Negri, A.; Karplus, P.A.; Zanetti, G. Biochemical and crystallographic characterization of ferredoxin-NADP+ reductase from nonphotosynthetic tissues (2001), Biochemistry, 40, 14501-14508.
[Martinez-Julvez 1998] Martinez-Julvez, M.; Hermoso, J.; Hurley, J.K.; Mayoral, T.; Sanz-Aparicio,J.; Tollin, G.; Gomez-Moreno,C.; Medina M. Role of Arg100 and Arg 264 from Anabaena PCC 7119 ferredoxin-NADP+ reductase for optimal NADP+ binding and electron transfer (1998), Biochemistry, 37, 17680-17691.
[Bowsher 1993] Bowsher, C.G.; Dunbar, B.; Emes, M.J. The purification and properties of ferredoxin-NADP+ oxidoreductase from roots of Pisum sativum L. (1993), Protein Expr. Purif., 4, 512-518.
[Hurley 1997] Hurley, J.K.; Weber-Main, A.M.; Stankovich, M.T.; Benning, M.M.; Thoden, J.B.; Vanhooke,J.L.; Holden H.M.; Chi Y.K.; Xia, B.; Cheng, H.; Markley,J.L.; Martinez-Julvez, M.; Gomez-Moreno, C.; Schmeits J.L.; Tollin, G. Structure-function relationships in Anabaena ferredoxin: correlations between x-ray crystals structures, reduction potentials, and rate constants of electron transfer to ferredoxin-NADP+ reductase for specific ferredoxin mutants (1997), Biochemistry, 36, 11100-11117.
[Serra 1993] Serra, E.C.; Carillo, N.; Krapp, A.R.; Ceccarelli, E.A. One step purification of plant ferredoxin-NADP+ oxidoreductase expressed in Escherichia coli as fusion with glutathione S-transferase (1993), Protein Expr. Purif., 4, 539-546.
[Sagara Y.; Watanabe 1999] Sagara Y.; Watanabe, Y.; Kodama, H.; Aramaki, H. cDNA cloning, overproduction and characterization of rat adrenodoxin reductase (1999), Biochim. Biophys. Acta, 1434, 284-295.
[Mayoral 2000] Mayoral, T.; Medina, M.; Sanz-Aparicio, J.; Gomez-Moreno, C.; Hermoso J.A. Structural basis of the catalytic role of Glu301 in Anabaena PCC 7119 ferredoxin-NADP+ reductase revealed by x-ray crystallography (2000), Proteins, 38, 60-69.
[Sridhar Prasad 1998] Sridhar Prasad, G.; Kresge, N.; Muhlberg, A.B.; Shaw, A.; Jung, Y.S.; Burgess, B.K.; Stout, C.D. The crystal structure of NADPH:ferredoxin reductase from Azotobacter vinelandii (1998), Protein Sci., 7, 2541-2549.
[Bruns C.M.; Karplus P.A. 1995] Bruns C.M.; Karplus P.A. Refined crystal structure of spinach ferredoxin reductase at 1.7A resolution: oxidized, reduced and 2'-phospho-5'AMP bound states (1995), J. Mol. Biol., 247, 125-145.
[Aliverti 1995] Aliverti, A.; Bruns, C.M.; Pandini, V.E.; Karplus P.A.; Vanoni, M.A.; Curti, B.; Zanitti, G. Involvement of serine 96 in the catalytic mechanism of ferredoxin-NADP+-reductase: structure-function relationship as studies by site-directed mutagenesis and x-ray crystallography (1995), Biochemistry, 34, 8371-8379.
[Perez-Dorado 2004] Perez-Dorado, I.; Bittel, C.; Cortez, N.; Hermoso, J.A. Crystallization and preliminary X-ray diffraction analysis of ferredoxin-NADP(H) reductase from Rhodobacter capsulatus (2004), Acta Crystallogr. Sect. D, 60, 2332-2335.
[Nogues 2004] Nogues, I.; Tejero, J.; Hurley, J.K.; Paladini, D.; Frago, S.; Tollin, G.; Mayhew, S.G.; Gomez-Moreno, C.; Ceccarelli, E.A.; Carrillo, N.; Medina, M. Role of the C-terminal tyrosine of ferredoxin-nicotinamide adenine dinucleotide phosphate reductase in the electron transfer processes with its protein partners ferredoxin and flavodoxin (2004), Biochemistry, 43, 6127-6137.
[Aliverti 2004] Aliverti, A.; Pandini, V.; Zanetti, G. Domain exchange between isoforms of ferredoxin-NADP+ reductase produces a functional enzyme (2004), Biochim. Biophys. Acta, 1696, 93-101.
[Ceccarelli 2004] Ceccarelli, E.A.; Arakaki, A.K.; Cortez, N.; Carrillo, N. Functional plasticity and catalytic efficiency in plant and bacterial ferredoxin-NADP(H) reductases (2004), Biochim. Biophys. Acta, 1698, 155-165.
[Faro 2002] Faro, M.; Frago, S.; Mayoral, T.; Hermoso, J.A.; Sanz-Aparicio, J.; Gomez-Moreno, C.; Medina, M. Probing the role of glutamic acid 139 of Anabaena ferredoxin-NADP+ reductase in the interaction with substrates (2002), Eur. J. Biochem., 269, 4938-4947.
[Carrillo 2003] Carrillo, N.; Ceccarelli, E.A. Open questions in ferredoxin-NADP+ reductase catalytic mechanism (2003), Eur. J. Biochem., 270, 1900-1915.
[Jarrett 2002] Jarrett, J.T.; Wan, J.T. Thermal inactivation of reduced ferredoxin (flavodoxin):NADP+ oxidoreductase from Escherichia coli (2002), FEBS Lett., 529, 237-242.
[Teshima 2003] Teshima, K.; Fujita, S.; Hirose, S.; Nishiyama, D.; Kurisu, G.; Kusunoki, M.; Kimata-Ariga, Y.; Hase, T. A ferredoxin Arg-Glu pair important for efficient electron transfer between ferredoxin and ferredoxin-NADP(+) reductase (2003), FEBS Lett., 546, 189-194.
[Cassan 2005] Cassan, N.; Lagoutte, B.; Setif, P. Ferredoxin-NADP+ reductase. Kinetics of electron transfer, transient intermediates, and catalytic activities studied by flash-absorption spectroscopy with isolated photosystem I and ferredoxin (2005), J. Biol. Chem., 280, 25960-25972.
[Grzyb 2004] Grzyb, J.; Waloszek, A.; Latowski, D.; Wieckowski, S. Effect of cadmium on ferredoxin:NADP+ oxidoreductase activity (2004), J. Inorg. Biochem., 98, 1338-1346.
[Hermoso 2002] Hermoso, J.A.; Mayoral, T.; Faro, M.; Gomez-Moreno, C.; Sanz-Aparicio, J.; Medina, M. Mechanism of coenzyme recognition and binding revealed by crystal structure analysis of ferredoxin-NADP+ reductase complexed with NADP+ (2002), J. Mol. Biol., 319, 1133-1142.
[Medina 2004] Medina, M.; Gomez-Moreno, C. Interaction of ferredoxin-NADP+ reductase with its substrates: optimal interaction for efficient electron transfer (2004), Photosynth. Res., 79, 113-131.
[Karplus 2004] Karplus, P.A.; Faber, H.R. Structural aspects of plant ferredoxin: NADP(+) oxidoreductases (2004), Photosynth. Res., 81, 303-315.
[Grzyb 2003] Grzyb, J.; Bojko, M.; Wieckowski, S. Effects of amino and thiol group reagents on the ferredoxin:NADP+ oxidoreductase catalysed reduction of dibromothymoquinone (2003), Photosynthetica, 41, 627-630.
[Bojko 2003] Bojko, M.; Kruk, J.; Wieckowski, S. Plastoquinones are effectively reduced by ferredoxin:NADP+ oxidoreductase in the presence of sodium cholate micelles. Significance for cyclic electron transport and chlororespiration (2003), Phytochemistry, 64, 1055-1060.
[Decottignies 2003] Decottignies, P.; Flesch, V.; Gerard-Hirne, C.; Le Marechal, P. Role of positively charged residues in Chlamydomonas reinhardtii ferredoxin-NADP+-reductase (2003), Plant Physiol. Biochem., 41, 637-642.
[Nascimento 2006] Nascimento, A.S.; Ferrarezi, T.; Catalano-Dupuy, D.L.; Ceccarelli, E.A.; Polikarpov, I. Crystallization and preliminary X-ray diffraction studies of ferredoxin reductase from Leptospira interrogans (2006), Acta Crystallogr. Sect. F, 62, 662-664.
[Anusevicius 2005] Anusevicius, Z.; Miseviciene, L.; Medina, M.; Martinez-Julvez, M.; Gomez-Moreno, C.; Cenas, N. FAD semiquinone stability regulates single- and two-electron reduction of quinones by Anabaena PCC7119 ferredoxin:NADP+ reductase and its Glu301Ala mutant (2005), Arch. Biochem. Biophys., 437, 144-150.
[Maeda 2005] Maeda, M.; Lee, Y.H.; Ikegami, T.; Tamura, K.; Hoshino, M.; Yamazaki, T.; Nakayama, M.; Hase, T.; Goto, Y. Identification of the N- and C-terminal substrate binding segments of ferredoxin-NADP+ reductase by NMR (2005), Biochemistry, 44, 10644-10653.
[Nogues 2005] Nogues, I.; Perez-Dorado, I.; Frago, S.; Bittel, C.; Mayhew, S.G.; Gomez-Moreno, C.; Hermoso, J.A.; Medina, M.; Cortez, N.; Carrillo, N. The ferredoxin-NADP(H) reductase from Rhodobacter capsulatus: molecular structure and catalytic mechanism (2005), Biochemistry, 44, 11730-11740.
[Catalano-Dupuy 2006] Catalano-Dupuy, D.L.; Orecchia, M.; Rial, D.V.; Ceccarelli, E.A. Reduction of the pea ferredoxin-NADP(H) reductase catalytic efficiency by the structuring of a carboxyl-terminal artificial metal binding site (2006), Biochemistry, 45, 13899-13909.
[Pandini 2006] Pandini, V.; Caprini, G.; Tedeschi, G.; Seeber, F.; Zanetti, G.; Aliverti, A. Roles of the species-specific subdomain and the N-terminal peptide of Toxoplasma gondii ferredoxin-NADP+ reductase in ferredoxin binding (2006), Biochemistry, 45, 3563-3571.
[Shukla 2005] Shukla, N.; Bhatt, A.N.; Aliverti, A.; Zanetti, G.; Bhakuni, V. Guanidinium chloride- and urea-induced unfolding of FprA, a mycobacterium NADPH-ferredoxin reductase: stabilization of an apo-protein by GdmCl (2005), FEBS J., 272, 2216-2224.
[Thomsen-Ziegler 2004] Thomsen-Ziegler, N.; Pandini, V.; Caprini, G.; aliverti, A.; Cramer, J.; Selzer, P.M.; Zanetti, G.; Seeber, F. A single in vivo-selected point mutation in the active center of Toxoplasma gondii ferredoxin-NADP+ reductase leads to an inactive enzyme with greatly enhanced affinity for ferredoxin (2004), FEBS Lett., 576, 375-380.
[Kimata-Ariga 2007] Kimata-Ariga, Y.; Kurisu, G.; Kusunoki, M.; Aoki, S.; Sato, D.; Kobayashi, T.; Kita, K.; Horii, T.; Hase, T. Cloning and characterization of ferredoxin and ferredoxin-NADP+ reductase from human malaria parasite (2007), J. Biochem., 141, 421-428.
[Lee 2007a] Lee, Y.H.; Tamura, K.; Maeda, M.; Hoshino, M.; Sakurai, K.; Takahashi, S.; Ikegami, T.; Hase, T.; Goto, Y. Cores and pH-dependent dynamics of ferredoxin-NADP+ reductase revealed by hydrogen/deuterium exchange (2007), J. Biol. Chem., 282, 5959-5967.
[Bhatt 2005] Bhatt, A.N.; Shukla, N.; Aliverti, A.; Zanetti, G.; Bhakuni, V. Modulation of cooperativity in Mycobacterium tuberculosis NADPH-ferredoxin reductase: cation-and pH-induced alterations in native conformation and destabilization of the NADP+-binding domain (2005), Protein Sci., 14, 980-992.
[Mayoral 2005] Mayoral, T.; Martinez-Julvez, M.; Perez-Dorado, I.; Sanz-Aparicio, J.; Gomez-Moreno, C.; Medina, M.; Hermoso, J.A. Structural analysis of interactions for complex formation between ferredoxin-NADP+ reductase and its protein partners (2005), Proteins, 59, 592-602.
[Muraki 2008] Muraki, N.; Seo, D.; Shiba, T.; Sakurai, T.; Kurisu, G. Crystallization and preliminary X-ray studies of ferredoxin-NAD(P)+ reductase from Chlorobium tepidum (2008), Acta Crystallogr. Sect. F, 64, 186-189.
[Wang 2007] Wang, A.; Zeng, Y.; Han, H.; Weeratunga, S.; Morgan, B.N.; Moenne-Loccoz, P.; Schoenbrunn, E.; Rivera, M. Biochemical and structural characterization of Pseudomonas aeruginosa Bfd and FPR: ferredoxin NADP+ reductase and not ferredoxin is the redox partner of heme oxygenase under iron-starvation conditions (2007), Biochemistry, 46, 12198-12211.
[Wang 2008] Wang, A.; Rodriguez, J.C.; Han, H.; Schoenbrunn, E.; Rivera, M. X-ray crystallographic and solution state nuclear magnetic resonance spectroscopic investigations of NADP+ binding to ferredoxin NADP reductase from Pseudomonas aeruginosa (2008), Biochemistry, 47, 8080-8093.
[Lee 2007b] Lee, Y.; Yeom, J.; Kang, Y.S.; Kim, J.; Sung, J.S.; Jeon, C.O.; Park, W. Molecular characterization of fprB (ferredoxin-NADP+ reductase) in Pseudomonas putida KT2440 (2007), J. Microbiol. Biotechnol., 17, 1504-1512.
[Talts 2007] Talts, E.; Oja, V.; Raemma, H.; Rasulov, B.; Anijalg, A.; Laisk, A. Dark inactivation of ferredoxin-NADP reductase and cyclic electron flow under far-red light in sunflower leaves (2007), Photosynth. Res., 94, 109-120.
[Grzyb 2008] Grzyb, J.; Malec, P.; Rumak, I.; Garstka, M.; Strzalka, K. Two isoforms of ferredoxin:NADP(+) oxidoreductase from wheat leaves: purification and initial biochemical characterization (2008), Photosynth. Res., 96, 99-112.
[Goni 2008] Goni, G.; Serrano, A.; Frago, S.; Hervas, M.; Peregrina, J.R.; De la Rosa, M.A.; Gomez-Moreno, C.; Navarro, J.A.; Medina, M. Flavodoxin-mediated electron transfer from photosystem I to ferredoxin-NADP+ reductase in Anabaena: role of flavodoxin hydrophobic residues in protein-protein interactions (2008), Biochemistry, 47, 1207-1217.
[Ikeda 2009] Ikeda, T.; Nakamura, M.; Arai, H.; Ishii, M.; Igarashi, Y. Ferredoxin-NADP reductase from the thermophilic hydrogen-oxidizing bacterium, Hydrogenobacter thermophilus TK-6 (2009), FEMS Microbiol. Lett., 297, 124-130.
[Singh 2009] Singh, K.; Bhakuni, V. Guanidine hydrochloride- and urea-induced unfolding of Toxoplasma gondii ferredoxin-NADP+ reductase: stabilization of a functionally inactive holo-intermediate (2009), J. Biochem., 145, 721-731.
[Singh 2008] Singh, K.; Bhakuni, V. Toxoplasma gondii ferredoxin-NADP+ reductase: Role of ionic interactions in stabilization of native conformation and structural cooperativity (2008), Proteins, 71, 1879-1888.
[Komori 2010a] Komori, H.; Seo, D.; Sakurai, T.; Higuchi, Y. Crystallization and preliminary X-ray studies of ferredoxin-NADP+ oxidoreductase encoded by Bacillus subtilis yumC (2010), Acta Crystallogr. Sect. F, 66, 301-303.
[Kimata-Ariga 2010] Kimata-Ariga, Y.; Sakakibara, Y.; Ikegami, T.; Hase, T. Electron transfer of site-specifically cross-linked complexes between ferredoxin and ferredoxin-NADP+ reductase (2010), Biochemistry, 49, 10013-10023.
[Peregrina 2010] Peregrina, J.R.; Sanchez-Azqueta, A.; Herguedas, B.; Martinez-Julvez, M.; Medina, M. Role of specific residues in coenzyme binding, charge-transfer complex formation, and catalysis in Anabaena ferredoxin NADP+-reductase (2010), Biochim. Biophys. Acta, 1797, 1638-1646.
[Dumit 2010] Dumit, V.I.; Essigke, T.; Cortez, N.; Ullmann, G.M. Mechanistic insights into ferredoxin-NADP(H) reductase catalysis involving the conserved glutamate in the active site (2010), J. Mol. Biol., 397, 814-825.
[Liu 2010] Liu, Y.; Ma, W.; Mi, H. Increase of the expression and activity of ferredoxin-NADP+ oxidoreductase in the cells adapted to low CO2 in the cyanobacterium Synechocystis 6803 (2010), Photosynthetica, 48, 417-420.
[Grzyb 2011] Grzyb, J.; Bojko, M.; Waloszek, A.; Strzalka, K. Ferredoxin:NADP+ oxidoreductase as a target of Cd2+ inhibitory action - biochemical studies (2011), Phytochemistry, 72, 14-20.
[Alte 2010] Alte, F.; Stengel, A.; Benz, J.P.; Petersen, E.; Soll, J.; Groll, M.; Boelter, B. Ferredoxin:NADPH oxidoreductase is recruited to thylakoids by binding to a polyproline type II helix in a pH-dependent manner (2010), Proc. Natl. Acad. Sci. USA, 107, 19260-19265.
[Benz 2010] Benz, J.P.; Lintala, M.; Soll, J.; Mulo, P.; Boelter, B. A new concept for ferredoxin-NADP(H) oxidoreductase binding to plant thylakoids (2010), Trends Plant Sci., 15, 608-613.
[Bowsher 2011] Bowsher, C.G.; Eyres, L.M.; Gummadova, J.O.; Hothi, P.; McLean, K.J.; Munro, A.W.; Scrutton, N.S.; Hanke, G.T.; Sakakibara, Y.; Hase, T. Identification of N-terminal regions of wheat leaf ferredoxin NADP+ oxidoreductase important for interactions with ferredoxin (2011), Biochemistry, 50, 1778-1787.
[Lee 2011] Lee, Y.H.; Ikegami, T.; Standley, D.M.; Sakurai, K.; Hase, T.; Goto, Y. Binding energetics of ferredoxin-NADP+ reductase with ferredoxin and its relation to function (2011), ChemBioChem, 12, 2062-2070.
[Demmer 2015] Demmer, J.K.; Huang, H.; Wang, S.; Demmer, U.; Thauer, R.K.; Ermler, U. Insights into flavin-based electron bifurcation via the NADH-dependent reduced ferredoxin NADP oxidoreductase structure (2015), J. Biol. Chem., 290, 21985-21995 .
[Szczepaniak 2013] Szczepaniak, K.; Worch, R.; Grzyb, J. Ferredoxin NADP+ oxidoreductase in junction with CdSe/ZnS quantum dots Characteristics of an enzymatically active nanohybrid (2013), J. Phys. Condens. Matter, 25, 194162 .
[Lintala 2014] Lintala, M.; Schuck, N.; Thormählen, I.; Jungfer, A.; Weber, K.; Weber, A.; Geigenberger, P.; Soll, J.; Bölter, B.; Mulo, P. Arabidopsis tic62 trol mutant lacking thylakoid-bound ferredoxin-NADP+ oxidoreductase shows distinct metabolic phenotype (2014), Mol. Plant, 7, 45-57 .
[Tewari 2014] Tewari, R.; Satoh, M.; Kado, S.; Mishina, K.; Anma, M.; Enami, K.; Hanaoka, M.; Watanabe, M. Overproduction of stromal ferredoxin NADPH oxidoreductase in H2O2-accumulating Brassica napus leaf protoplasts (2014), Plant Mol. Biol., 86, 627-639 .
[Kinoshita 2017] Kinoshita, M.; Kim, J.Y.; Kume, S.; Lin, Y.; Mok, K.H.; Kataoka, Y.; Ishimori, K.; Markova, N.; Kurisu, G.; Hase, T.; Lee, Y.H. Energetic basis on interactions between ferredoxin and ferredoxin NADP+ reductase at varying physiological conditions (2017), Biochem. Biophys. Res. Commun., 482, 909-915 .
[Kinoshita 2015] Kinoshita, M.; Kim, J.Y.; Kume, S.; Sakakibara, Y.; Sugiki, T.; Kojima, C.; Kurisu, G.; Ikegami, T.; Hase, T.; Kimata-Ariga, Y.; Lee, Y.H. Physicochemical nature of interfaces controlling ferredoxin NADP+ reductase activity through its interprotein interactions with ferredoxin (2015), Biochim. Biophys. Acta, 1847, 1200-1211 .
[Vorphal 2017] Vorphal, M.A.; Bruna, C.; Wandersleben, T.; Dagnino-Leone, J.; Lobos-Gonzalez, F.; Uribe, E.; Martinez-Oyanedel, J.; Bunster, M. Molecular and functional characterization of ferredoxin NADP(H) oxidoreductase from Gracilaria chilensis and its complex with ferredoxin (2017), Biol. Res., 50, 39 .
[Quaranta 2016] Quaranta, A.; Lagoutte, B.; Frey, J.; Setif, P. Photoreduction of the ferredoxin/ferredoxin-NADP+-reductase complex by a linked ruthenium polypyridyl chromophore (2016), J. Photochem. Photobiol. B, 160, 347-354 .
[Omairi-Nasser 2014] Omairi-Nasser, A.; Galmozzi, C.V.; Latifi, A.; Muro-Pastor, M.I.; Ajlani, G. NtcA is responsible for accumulation of the small isoform of ferredoxin NADP oxidoreductase (2014), Microbiology, 160, 789-794 .
[Martinez-Julvez 2018] Martinez-Julvez, M.; Goñi, G.; Perez-Amigot, D.; Laplaza, R.; Ionescu, I.; Petrocelli, S.; Tondo, M.; Sancho, J.; Orellano, E.; Medina, M. Identification of inhibitors targeting ferredoxin-NADP+ reductase from the Xanthomonas citri subsp. citri phytopathogenic bacteria (2018), Molecules, 23, E19 .
[Mosebach 2017] Mosebach, L.; Heilmann, C.; Mutoh, R.; Gaebelein, P.; Steinbeck, J.; Happe, T.; Ikegami, T.; Hanke, G.; Kurisu, G.; Hippler, M. Association of ferredoxin NADP+ oxidoreductase with the photosynthetic apparatus modulates electron transfer in Chlamydomonas reinhardtii (2017), Photosynth. Res., 134, 291-306 .
[Seo 2018] Seo, D.; Asano, T. C-terminal residues of ferredoxin-NAD(P)+ reductase from Chlorobaculum tepidum are responsible for reaction dynamics in the hydride transfer and redox equilibria with NADP+/NADPH (2018), Photosynth. Res., 136, 275-290 .
[Hachiya 2016] Hachiya, T.; Ueda, N.; Kitagawa, M.; Hanke, G.; Suzuki, A.; Hase, T.; Sakakibara, H. Arabidopsis root-type ferredoxin NADP(H) oxidoreductase 2 is involved in detoxification of nitrite in roots (2016), Plant Cell Physiol., 57, 2440-2450 .
[Lehtimaeki 2014] Lehtimaeki, N.; Koskela, M.M.; Dahlstroem, K.M.; Pakula, E.; Lintala, M.; Scholz, M.; Hippler, M.; Hanke, G.T.; Rokka, A.; Battchikova, n.; salminen, t.a.; mulo, p. posttranslational modifications of ferredoxin-NADP+ oxidoreductase in Arabidopsis chloroplasts (2014), Plant Physiol., 166, 1764-1776 .
[Kozuleva 2016] Kozuleva, M.; Goss, T.; Twachtmann, M.; Rudi, K.; Trapka, J.; Selinski, J.; Ivanov, B.; Garapati, P.; Steinhoff, H.J.; Hase, T.; Scheibe, R.; Klare, J.P.; Hanke, G.T. Ferredoxin NADP(H) oxidoreductase abundance and location influences redox poise and stress tolerance (2016), Plant Physiol., 172, 1480-1493 .
[Seo 2014] Seo, D.; Asano, T.; Komori, H.; Sakurai, T. Role of the C-terminal extension stacked on the re-face of the isoalloxazine ring moiety of the flavin adenine dinucleotide prosthetic group in ferredoxin-NADP+ oxidoreductase from Bacillus subtilis (2014), Plant Physiol. Biochem., 81, 143-148 .
[Boonma 2017] Boonma, S.; Romsang, A.; Duang-Nkern, J.; Atichartpongkul, S.; Trinachartvanit, W.; Vattanaviboon, P.; Mongkolsuk, S. The FinR-regulated essential gene fprA, encoding ferredoxin NADP+ reductase Roles in superoxide-mediated stress protection and virulence of Pseudomonas aeruginosa (2017), PLoS ONE, 12, e0172071 .
[Perez-Amigot 2019] Perez-Amigot, D.; Taleb, V.; Boneta, S.; Anoz-Carbonell, E.; Sebastian, M.; Velazquez-Campoy, A.; Polo, V.; Martinez-Julvez, M.; Medina, M. Towards the competent conformation for catalysis in the ferredoxin-NADP+ reductase from the Brucella ovis pathogen (2019), Biochim. Biophys. Acta, 1860, 148058.